Reaction: squalene + H2O = tetrahymanol
Mass and charge balanced.
Compounds:
- squalene (MNXM1363956; chebi:15440), C30H50, charge 0, SMILES CC(C)=CCC/C(C)=C/CC/C(C)=C/CC/C=C(\C)CC/C=C(\C)CCC=C(C)C
- H2O (WATER; mnx:WATER), H2O, charge 0, SMILES [H]O[H]
- tetrahymanol (MNXM4841; chebi:9493), C30H52O, charge 0, SMILES CC1(C)CCC[C@]2(C)[C@H]3CC[C@@H]4[C@@]5(C)CC[C@H](O)C(C)(C)[C@@H]5CC[C@@]4(C)[C@]3(C)CC[C@@H]12

The same reaction in each source database:
- KEGG: Squalene + H2O <=> Tetrahymanol
- MetaCyc: tetrahymanol <= squalene + H2O
- Rhea: tetrahymanol = squalene + H2O
- ModelSEED: H2O + Supraene = Tetrahymanol
- ModelSEED: Tetrahymanol = H2O + Supraene

Names: squalene hydro-lyase (tetrahymanol forming); R02875; squalene-tetrahymanol cyclase; tetrahymanol synthase; RXN-12337.e
EC numbers: 4.2.1.123 (tetrahymanol synthase)
Source identifiers: KEGG R02875, MetaCyc RXN-12337, Rhea 30675, ModelSEED rxn02064, ModelSEED rxn22784
MetaNetX MNXR107791
